Enzyme: 2-oxoglutarate dioxygenase (ethene-forming)
EC 1.13.12.19
Class: Oxidoreductases > Acting on single donors with incorporation of molecular oxygen (oxygenases) > With incorporation of one atom of oxygen (internal monooxygenases or internal mixed-function oxidases)
Systematic name: 2-oxoglutarate:oxygen oxidoreductase (decarboxylating, ethene-forming)
Also called: ethylene-forming enzyme; EFE; 2-oxoglutarate dioxygenase (ethylene-forming); 2-oxoglutarate:oxygen oxidoreductase (decarboxylating, ethylene-forming)

Reaction
2-oxoglutarate + O2 = ethene + 3 CO2 + H2O

Reactions in KEGG
2-Oxoglutarate + Oxygen <=> Ethylene + 3 CO2 + H2O (R09784)

Substrates
2-oxoglutarate; O2

Products
ethene; CO2; H2O

Comment
This is one of two simultaneous reactions catalysed by the enzyme, which is responsible for ethene production in bacteria of the Pseudomonas syringae group. In the other reaction [EC 1.14.20.7, 2-oxoglutarate/L-arginine monooxygenase/decarboxylase (succinate-forming)] the enzyme catalyses the mono-oxygenation of both 2-oxoglutarate and L-arginine, forming succinate, carbon dioxide and 5-hydroxy-L-arginine, which is subsequently cleaved into guanidine and (S)-1-pyrroline-5-carboxylate.The enzymes catalyse two cycles of the ethene-forming reaction for each cycle of the succinate-forming reaction, so that the stoichiometry of the products ethene and succinate is 2:1.

Orthologs
2-oxoglutarate dioxygenase / 2-oxoglutarate/L-arginine monooxygenase/decarboxylase (efe, K21815)

History
EC 1.13.12.19 created 2011

References
Nagahama K et al. Purification and properties of an ethylene-forming enzyme from Pseudomonas syringae pv. phaseolicola PK2. J Gen Microbiol 137:2281-6 (1991) PMID:1770346
Fukuda H et al. Two reactions are simultaneously catalyzed by a single enzyme: the arginine-dependent simultaneous formation of two products, ethylene and succinate, from 2-oxoglutarate by an enzyme from Pseudomonas syringae. Biochem Biophys Res Commun 188:483-9 (1992) PMID:1445291
Fukuda H et al. Molecular cloning in Escherichia coli, expression, and nucleotide sequence of the gene for the ethylene-forming enzyme of Pseudomonas syringae pv. phaseolicola PK2. Biochem Biophys Res Commun 188:826-32 (1992) PMID:1445325
